One subsystem of Recon3D, a genome-scale metabolic model of Homo sapiens, version 3.01: 316 reactions and 164 genes (part 1 of 4).

1. Acetylcholinesterase, EC 3.1.1.7
   H2O + Acetylcholine -> H+ + Acetate + Choline  (extracellular space)
   Genes: ACHE or ACHE
   Evidence: PMID 11283752, 1517212

2. Alkyl Glycerol Phosphate Reductase
   H+ + NADPH + 1-Alkyldihydroxyacetone Phosphate -> NADP+ + O-Alkylglycerone Phosphate  (cytosol)
   Note: takes place on outer peroxisomal membrane NJ

3. Alkyl Glycerol Phosphate Acyltransferase
   H+ + O-Alkylglycerone Phosphate + R Total 2 Position -> H2O + 1-Alkyl 2-Acylglycerol 3-Phosphate  (cytosol)

4. Alkyl Glycerol Phosphate Hydrolase
   H2O + 1-Alkyl 2-Acylglycerol 3-Phosphate -> Orthophosphate + 1-Alkyl 2-Acylglycerol  (cytosol)

5. Alkyl Acylglycerol Phosphocholine Transferase, EC 3.5.1.25
   1-Alkyl 2-Acylglycerol + Cytidine-5'-Diphosphatecholine -> H2O + H+ + 1-Alkyl 2-Acylglycerol 3-Phosphocholine + Cytidine 5'-Monophosphate  (cytosol)

6. Phospholipase A2, EC 2.7.1.137
   H2O + 1-Alkyl 2-Acylglycerol 3-Phosphocholine -> H+ + R Total 2 Position + 1-Alkyl 2-Lysoglycerol 3-Phosphocholine  (cytosol)
   Note: paf synthesis pathway NJ

7. Alkyl Glycerol Phosphocholine Acetyl Transferase
   Acetyl Coenzyme A + 1-Alkyl 2-Lysoglycerol 3-Phosphocholine -> CoA + 1-Alkyl 2-Acteylglycerol 3-Phosphocholine  (cytosol)

8. Platelet-Activating Factor Acetylhydrolase, EC 3.1.1.47
   H2O + 1-Alkyl 2-Acteylglycerol 3-Phosphocholine -> H+ + Acetate + 1-Alkyl 2-Lysoglycerol 3-Phosphocholine  (cytosol)
   Genes: (PAFAH2) or (PAFAH1B2 and PAFAH1B3) or (PAFAH1B2 and PAFAH1B3 and PAFAH1B1)
   Evidence: PMID 7669037, 8028668, 8955149

9. RE3378C, EC 1.14.14.1
   H2O + 1-Alkyl 2-Lysoglycerol 3-Phosphocholine -> Choline + 1-Alkyl-Sn-Glycerol 3-Phosphate  (cytosol)

10. RE3039C
   Acetyl Coenzyme A + 1-Alkyl-Sn-Glycerol 3-Phosphate <-> CoA + 1-Alkyl-2-Acetyl-Sn-Glycerol 3-Phosphate  (cytosol)

11. Alkylacetylglycerophosphatase, EC 3.1.3.59
   H2O + 1-Alkyl-2-Acetyl-Sn-Glycerol 3-Phosphate <-> Orthophosphate + 1-Alkyl-2-Acetyl-Sn-Glycerol  (cytosol)
   Evidence: PMID 8786821

12. CDP-Choline:1-Alkyl-2-Acetylglycerol Cholinephosphotransferase, EC 2.7.8.2
   Cytidine-5'-Diphosphatecholine + 1-Alkyl-2-Acetyl-Sn-Glycerol <-> Cytidine 5'-Monophosphate + 1-Alkyl 2-Acteylglycerol 3-Phosphocholine  (cytosol)
   Genes: CHPT1 or CEPT1
   KEGG R04321

13. Phosphatidylinositol Synthase (Homo Sapiens), EC 2.7.8.11
   Cytidine-5'-Diphosphate-Diacylglycerol + Myo-Inositol <-> H+ + Cytidine 5'-Monophosphate + 1-Phosphatidyl-1D-Myo-Inositol  (cytosol)
   Genes: CDIPT or CDIPT
   Evidence: PMID 2425833
   Note: NJ - reversibility of enzyme found in lit by NCD

14. CDPglycerol Phosphoglycerohydrolase, EC 2.3.1.15
   H2O + Cytidine-5'-Diphosphate-Glycerol <-> 2 H+ + Cytidine 5'-Monophosphate + Glycerol 3-Phosphate  (cytosol)
   KEGG R00855

15. Ethanolaminephosphotransferase, EC 2.7.8.1
   Cytidine-5'-Diphosphate-Ethanolamine + 1-Alkenyl-2-Acylglycerol <-> Cytidine 5'-Monophosphate + 1-Alkenyl 2-Acylglycerol 3-Phosphoethanolamine Plasmalogen  (cytosol)
   Genes: CEPT1 or SELENOI
   KEGG R07384

16. Phospholipase D, EC 3.1.4.4
   H2O + 1-Alkenyl 2-Acylglycerol 3-Phosphoethanolamine Plasmalogen -> Ethanolamine + 2-Acyl-1-(1-Alkenyl)-Sn-Glycero-3-Phosphate  (cytosol)
   Genes: PLD1 or PLD3 or PLD2 or PLD4
   KEGG R07385

17. Ethanolamine Kinase, EC 2.7.1.82
   ATP + Ethanolamine -> H+ + ADP + Ethanolamine Phosphate  (cytosol)
   Genes: CHKA or ETNK1 or CHKA or ETNK2 or CHKB

18. Ethanolamine Phosphate Phosphatase, EC 3.1.3.75
   H2O + Ethanolamine Phosphate -> Orthophosphate + Ethanolamine  (cytosol)
   Genes: PHOSPHO1
   Evidence: PMID 15175005
   Note: no high energy phosphate compounds found associated w/ rxn NJ

19. Phosphatidylserine Synthase Homo Sapiens, EC 2.7.8.8
   L-Serine + Phosphatidylethanolamine <-> Ethanolamine + Phosphatidylserine  (cytosol)
   Genes: PTDSS2
   Note: phosphatidylethanolamine version as substrate NJ

20. Ethanolamine Ammonia-Lyase (Acetaldehyde-Forming), EC 4.3.1.7
   Ethanolamine -> Ammonium + Acetaldehyde  (cytosol)
   KEGG R00749

21. Phosphatidylserine Synthase Homo Sapiens, EC 2.7.8.8
   L-Serine + Phosphatidylcholine <-> Choline + Phosphatidylserine  (cytosol)
   Genes: PTDSS1
   Note: phosphatidylcholine as substrate NJ

22. Choline O-Acetyltransferase, EC 2.3.1.6
   Acetyl Coenzyme A + Choline <-> CoA + Acetylcholine  (cytosol)
   Genes: CHAT or CHAT or CHAT or CHAT
   Evidence: PMID 10861222
   Note: rev by uniprot NJ

23. Acetylcholinesterase, EC 3.1.1.7, 3.1.1.8
   H2O + Acetylcholine -> H+ + Acetate + Choline  (cytosol)
   Genes: ACHE or BCHE

24. Choline Kinase, EC 2.7.1.32
   ATP + Choline -> H+ + ADP + Choline Phosphate  (cytosol)
   Genes: CHKB or CHKA or CHKB or CHKA

25. Choline Phosphate Phosphatase, EC 3.1.3.75
   H2O + Choline Phosphate -> Orthophosphate + Choline  (cytosol)
   Genes: PHOSPHO1
   Evidence: PMID 15175005
   Note: no high energy phosphate compounds found associated w/ rxn NJ

26. Choline Phosphate Cytididyltransferase, EC 2.7.7.15
   H+ + Cytidine-5'-Triphosphate + Choline Phosphate -> Diphosphate + Cytidine-5'-Diphosphatecholine  (cytosol)
   Genes: PCYT1A or PCYT1B

27. Choline Phosphotransferase, EC 2.7.8.11
   Cytidine-5'-Diphosphatecholine + Diglyceride -> H+ + Cytidine 5'-Monophosphate + Phosphatidylcholine  (cytosol)
   Genes: CEPT1 or CHPT1

28. Choline Phosphatase, EC 3.1.4.4
   H2O + Phosphatidylcholine -> H+ + Phosphatidate + Choline  (cytosol)
   Genes: PLD2 or PLD1
   Evidence: PMID 9395408, 9582313

29. Phosphatidate Cytidylyltransferase, EC 2.7.7.41
   H+ + Phosphatidate + Cytidine-5'-Triphosphate -> Diphosphate + Cytidine-5'-Diphosphate-Diacylglycerol  (cytosol)
   Genes: CDS1 or CDS2
   Note: ER membrane - but on cytosolic surface NJ

30. Cardiolipin Synthase (Homo Sapiens), EC 2.3.1.21
   Cytidine-5'-Diphosphate-Diacylglycerol + Phosphatidylglycerol -> H+ + Cytidine 5'-Monophosphate + Cardiolipin  (cytosol)
   Genes: CRLS1
   Evidence: PMID 10799718

31. Phosphatidyl-CMP: Glycerophosphate Phosphatidyltransferase, EC 2.7.8.11
   Cytidine-5'-Diphosphate-Diacylglycerol + Glycerol 3-Phosphate -> H+ + Cytidine 5'-Monophosphate + Phosphatidyl Glycerol Phosphate  (cytosol)
   Genes: PGS1
   Evidence: PMID 10799718

32. Phosphatidylglycerol Phosphate Phosphatase (Homo Sapiens), EC 3.1.3.27
   H2O + Phosphatidyl Glycerol Phosphate -> Orthophosphate + Phosphatidylglycerol  (cytosol)
   Genes: PTPMT1
   Evidence: PMID 10799718

33. Phosphatidate Cytidylyltransferase, EC 2.7.7.41
   Diphosphate + Cytidine-5'-Diphosphate-Diacylglycerol <-> H+ + Cytidine-5'-Triphosphate + Phosphatidate-Ld-Pi-Pool  (cytosol)
   Genes: CDS2 or CDS1
   Evidence: PMID 1330695, 9370329

34. Phosphatidate Phosphatase, EC 3.1.3.4
   H2O + Phosphatidate-Ld-Pi-Pool -> Orthophosphate + 1,2-Diacylglycerol-Ld-Pi-Pool  (cytosol)
   Genes: PLPP1 or LPIN2 or PLPPR2 or PLPPR4 or PLPPR3 or LPIN3 or LPIN1 or PLPP2 or PLPP5 or PLPP3 or PLPP4
   Evidence: PMID 8403799, 9370313

35. Triacylglycerol Lipase, EC 3.1.1.3
   H2O + 1,2-Diacylglycerol-Ld-Pi-Pool -> 1-Acylglycerol-Ld-Pi-Pool + Fatty-Acid-Ld-Pi-Pool  (cytosol)
   Genes: PNPLA4 or LIPE or PNPLA3 or LIPG or AADAC or DAGLA or DAGLB or PNLIPRP2 or LIPC or CEL or PNLIP or PNPLA2 or LIPF or PNLIPRP1 or PNLIPRP3
   Evidence: PMID 11812220, 15224187

36. Acylglycerol Kinase, EC 2.7.1.94
   ATP + 1-Acylglycerol-Ld-Pi-Pool -> H+ + ADP + 1-Acylglycerol-3P-Ld-Pi-Pool  (cytosol)
   Genes: AGK

37. 1-Acylglycerol-3-Phosphate O-Acyltransferase, EC 2.3.1.51
   Acyl Coenzyme A-Ld-Pi-Pool + 1-Acylglycerol-3P-Ld-Pi-Pool -> CoA + Phosphatidate-Ld-Pi-Pool  (cytosol)
   Genes: ABHD5 or AGPAT4 or MBOAT2 or AGPAT5 or AGPAT3 or AGPAT2 or MBOAT1 or LCLAT1 or AGPAT1 or AGPAT1 or AGPAT1 or AGPAT1 or AGPAT1 or AGPAT1 or AGPAT1
   Evidence: PMID 16620771

38. Acylglycerol Lipase, EC 3.1.1.23
   H2O + 1-Acylglycerol-Ld-Pi-Pool -> Glycerol + Fatty-Acid-Ld-Pi-Pool  (cytosol)
   Genes: MGLL or ABHD12 or ABHD6
   Evidence: PMID 15272052, 8526865, 889853, 9341166

39. Glycerol:NADP+ Oxidoreductase, EC 1.1.1.72
   NADP+ + Glycerol <-> H+ + NADPH + D-Glyceraldehyde  (cytosol)
   Genes: AKR1B1 or AKR1A1
   Evidence: PMID 11716357, 6753936, 6815419, 8916913, 9693960

40. Glycerol Kinase, EC 2.7.1.30
   ATP + Glycerol -> H+ + ADP + Glycerol 3-Phosphate  (cytosol)
   Genes: GK or GK2 or GK or GK3

41. Glycerol-3-Phosphate Dehydrogenase (NAD), EC 1.1.1.94
   NAD+ + Glycerol 3-Phosphate <-> H+ + NADH + Dihydroxyacetone Phosphate  (cytosol)
   Genes: GPD1
   Evidence: PMID 11385633, 7772607
   Note: NAD-specific; see also G3PD2

42. Alkaline Phosphatase, EC 3.1.3.1
   H2O + Dihydroxyacetone Phosphate -> Orthophosphate + Glycerone  (cytosol)
   Genes: ALPI or ALPG or ALPL or ALPP
   Evidence: PMID 3042787
   Note: added for staph (SAB)

43. Glycerol-3-Phosphate Dehydrogenase [NAD (P)+], EC 1.1.1.94
   H+ + NADPH + Dihydroxyacetone Phosphate -> NADP+ + Glycerol 3-Phosphate  (cytosol)
   Genes: GPD1
   Evidence: PMID 16460752

44. Glycerol-3-Phosphate 1-O-Acyltransferase, EC 2.3.1.15
   Lauroyl Coenzyme A + Glycerol 3-Phosphate -> CoA + 1-Dodecanoyl-Glycero-3-Phosphate  (cytosol)
   Genes: GPAM or GPAT3 or GPAT4 or GPAT2
   Evidence: PMID 12573444, 17170135, 17389595

45. Glycerol-3-Phosphate 1-O-Acyltransferase, EC 2.3.1.15
   Glycerol 3-Phosphate + Tridecanoyl Coenzyme A -> CoA + 1-Tridecanoyl-Sn-Glycero-3-Phosphate (Ammonium Salt)  (cytosol)
   Genes: GPAM or GPAT3 or GPAT4 or GPAT2
   Evidence: PMID 12573444, 17170135, 17389595

46. Glycerol-3-Phosphate 1-O-Acyltransferase, EC 2.3.1.15
   Myristoyl Coenzyme A + Glycerol 3-Phosphate -> CoA + 1-Tetradecanoyl-Sn-Glycero-3-Phosphate  (cytosol)
   Genes: GPAM or GPAT3 or GPAT4 or GPAT2
   Evidence: PMID 12573444, 17170135, 17389595

47. Glycerol-3-Phosphate 1-O-Acyltransferase, EC 2.3.1.15
   Glycerol 3-Phosphate + 9E-Tetradecenoyl Coenzyme A -> CoA + 1-(9Z-Tetradecenoyl)-Glycero-3-Phosphate  (cytosol)
   Genes: GPAM or GPAT3 or GPAT4 or GPAT2
   Evidence: PMID 12573444, 17170135, 17389595

48. Glycerol-3-Phosphate 1-O-Acyltransferase, EC 2.3.1.15
   2 H+ + Glycerol 3-Phosphate + Cis-Myrist-7-Enoyl Coenzyme A -> CoA + 1-Acylglycerol-3P-7-Tetrade  (cytosol)
   Genes: GPAM or GPAT3 or GPAT4 or GPAT2
   Evidence: PMID 12573444, 17170135, 17389595

49. Glycerol-3-Phosphate 1-O-Acyltransferase, EC 2.3.1.15
   Glycerol 3-Phosphate + 5Z-Tetradecenoyl Coenzyme A -> CoA + 1-Acylglycerol-3P-5-Tetrade  (cytosol)
   Genes: GPAM or GPAT3 or GPAT4 or GPAT2
   Evidence: PMID 12573444, 17170135, 17389595

50. Glycerol-3-Phosphate 1-O-Acyltransferase, EC 2.3.1.15
   Pentadecanoyl Coenzyme A + Glycerol 3-Phosphate -> CoA + 1-Pentadecanoyl-Glycero-3-Phosphate  (cytosol)
   Genes: GPAM or GPAT3 or GPAT4 or GPAT2
   Evidence: PMID 12573444, 17170135, 17389595

51. Glycerol-3-Phosphate 1-O-Acyltransferase, EC 2.3.1.15
   Glycerol 3-Phosphate + 7Z-Hexadecenoyl Coenzyme A -> CoA + 1-Acylglycerol-3P-7-Hexade  (cytosol)
   Genes: GPAM or GPAT3 or GPAT4 or GPAT2
   Evidence: PMID 12573444, 17170135, 17389595

52. Glycerol-3-Phosphate 1-O-Acyltransferase, EC 2.3.1.15
   Heptadecanoyl Coenzyme A + Glycerol 3-Phosphate -> CoA + 1-Heptadecanoyl-Glycero-3-Phosphate  (cytosol)
   Genes: GPAM or GPAT3 or GPAT4 or GPAT2
   Evidence: PMID 12573444, 17170135, 17389595

53. Glycerol-3-Phosphate 1-O-Acyltransferase, EC 2.3.1.15
   Glycerol 3-Phosphate + 10Z-Heptadecenoyl Coenzyme A -> CoA + 1-Acylglycerol-3P-10-Heptade  (cytosol)
   Genes: GPAM or GPAT3 or GPAT4 or GPAT2
   Evidence: PMID 12573444, 17170135, 17389595

54. Glycerol-3-Phosphate 1-O-Acyltransferase, EC 2.3.1.15
   Glycerol 3-Phosphate + 9Z-Heptadecenoyl Coenzyme A -> CoA + 1-(9Z-Heptadecenoyl)-Sn-Glycero-3-Phosphate (Ammonium Salt)  (cytosol)
   Genes: GPAM or GPAT3 or GPAT4 or GPAT2
   Evidence: PMID 12573444, 17170135, 17389595

55. Glycerol-3-Phosphate 1-O-Acyltransferase, EC 2.3.1.15
   Glycerol 3-Phosphate + 13Z-Octadecenoyl Coenzyme A -> CoA + 1-Acylglycerol-3P-13-Octade  (cytosol)
   Genes: GPAM or GPAT3 or GPAT4 or GPAT2
   Evidence: PMID 12573444, 17170135, 17389595

56. Glycerol-3-Phosphate 1-O-Acyltransferase, EC 2.3.1.15
   Glycerol 3-Phosphate + 11Z-Octadecenoyl Coenzyme A -> CoA + 1-Acylglycerol-3P-Cis-Vac  (cytosol)
   Genes: GPAM or GPAT3 or GPAT4 or GPAT2
   Evidence: PMID 12573444, 17170135, 17389595

57. Glycerol-3-Phosphate 1-O-Acyltransferase, EC 2.3.1.15
   Glycerol 3-Phosphate + 9E-Octadecenoic Acid -> CoA + 1-Acylglycerol-3P-9-Octade  (cytosol)
   Genes: GPAM or GPAT3 or GPAT4 or GPAT2
   Evidence: PMID 12573444, 17170135, 17389595

58. Glycerol-3-Phosphate 1-O-Acyltransferase, EC 2.3.1.15
   Glycerol 3-Phosphate + 7Z-Octadecenoyl Coenzyme A -> CoA + 1-Acylglycerol-3P-7-Octade  (cytosol)
   Genes: GPAM or GPAT3 or GPAT4 or GPAT2
   Evidence: PMID 12573444, 17170135, 17389595

59. Glycerol-3-Phosphate 1-O-Acyltransferase, EC 2.3.1.15
   (6Z,9Z)-Octadecadienoyl Coenzyme A + Glycerol 3-Phosphate -> CoA + 1-Acylglycerol-3P-6,9-Octa  (cytosol)
   Genes: GPAM or GPAT3 or GPAT4 or GPAT2
   Evidence: PMID 12573444, 17170135, 17389595

60. Glycerol-3-Phosphate 1-O-Acyltransferase, EC 2.3.1.15
   Glycerol 3-Phosphate + Nonadecanoyl Coenzyme A -> CoA + 1-Nonadecanoyl-Glycero-3-Phosphate  (cytosol)
   Genes: GPAM or GPAT3 or GPAT4 or GPAT2

61. Glycerol-3-Phosphate 1-O-Acyltransferase, EC 2.3.1.15
   Arachidoyl Coenzyme A + Glycerol 3-Phosphate -> CoA + 1-Eicosanoyl-Glycero-3-Phosphate  (cytosol)
   Genes: GPAM or GPAT3 or GPAT4 or GPAT2
   Evidence: PMID 12573444, 17170135, 17389595

62. Glycerol-3-Phosphate 1-O-Acyltransferase, EC 2.3.1.15
   Glycerol 3-Phosphate + 13Z-Eicosenoyl Coenzyme A -> CoA + 1-Acylglycerol-3P-13-Eicose  (cytosol)
   Genes: GPAM or GPAT3 or GPAT4 or GPAT2
   Evidence: PMID 12573444, 17170135, 17389595

63. Glycerol-3-Phosphate 1-O-Acyltransferase, EC 2.3.1.15
   Glycerol 3-Phosphate + 11Z-Eicosenoyl Coenzyme A -> CoA + 1-(11Z-Eicosenoyl)-Glycero-3-Phosphate  (cytosol)
   Genes: GPAM or GPAT3 or GPAT4 or GPAT2
   Evidence: PMID 12573444, 17170135, 17389595

64. Glycerol-3-Phosphate 1-O-Acyltransferase, EC 2.3.1.15
   Glycerol 3-Phosphate + 9Z-Eicosenoyl Coenzyme A -> CoA + 1-Acylglycerol-3P-9-Eicose  (cytosol)
   Genes: GPAM or GPAT3 or GPAT4 or GPAT2
   Evidence: PMID 12573444, 17170135, 17389595

65. Glycerol-3-Phosphate 1-O-Acyltransferase, EC 2.3.1.15
   Glycerol 3-Phosphate + 8Z,11Z-Eicosadienoyl Coenzyme A -> CoA + 1-Acylglycerol-3P-8,11-Eico  (cytosol)
   Genes: GPAM or GPAT3 or GPAT4 or GPAT2
   Evidence: PMID 12573444, 17170135, 17389595

66. Glycerol-3-Phosphate 1-O-Acyltransferase, EC 2.3.1.15
   Glycerol 3-Phosphate + 5Z,8Z,11Z-Eicosatrienoyl Coenzyme A -> CoA + 1-Acylglycerol-3P-5,8,11-Eico  (cytosol)
   Genes: GPAM or GPAT3 or GPAT4 or GPAT2
   Evidence: PMID 12573444, 17170135, 17389595

67. Glycerol-3-Phosphate 1-O-Acyltransferase, EC 2.3.1.15
   Glycerol 3-Phosphate + Heneicosanoyl Coenzyme A -> CoA + 1-Heneicosanoyl-Glycero-3-Phosphate  (cytosol)
   Genes: GPAM or GPAT3 or GPAT4 or GPAT2

68. Glycerol-3-Phosphate 1-O-Acyltransferase, EC 2.3.1.15
   Glycerol 3-Phosphate + Docosanoyl Coenzyme A -> CoA + 1-Docosanoyl-Glycero-3-Phosphate  (cytosol)
   Genes: GPAM or GPAT3 or GPAT4 or GPAT2
   Evidence: PMID 12573444, 17170135, 17389595

69. Glycerol-3-Phosphate 1-O-Acyltransferase, EC 2.3.1.15
   Glycerol 3-Phosphate + Docosenoyl Coenzyme A -> CoA + 1-Acylglycerol-3P-13-Docose  (cytosol)
   Genes: GPAM or GPAT3 or GPAT4 or GPAT2
   Evidence: PMID 12573444, 17170135, 17389595

70. Glycerol-3-Phosphate 1-O-Acyltransferase, EC 2.3.1.15
   Glycerol 3-Phosphate + 11Z-Docosenoyl Coenzyme A -> CoA + 1-(11Z-Docosenoyl)-Glycero-3-Phosphate  (cytosol)
   Genes: GPAM or GPAT3 or GPAT4 or GPAT2
   Evidence: PMID 12573444, 17170135, 17389595

71. Glycerol-3-Phosphate 1-O-Acyltransferase, EC 2.3.1.15
   Glycerol 3-Phosphate + Tricosanoyl Coenzyme A -> CoA + 1-Acylglycerol-3P-Trico  (cytosol)
   Genes: GPAM or GPAT3 or GPAT4 or GPAT2
   Evidence: PMID 12573444, 17170135, 17389595

72. Glycerol-3-Phosphate 1-O-Acyltransferase, EC 2.3.1.15
   Tetracosanoyl Coenzyme A + Glycerol 3-Phosphate -> CoA + 1-Acylglycerol-3P-Tetraco  (cytosol)
   Genes: GPAM or GPAT3 or GPAT4 or GPAT2
   Evidence: PMID 12573444, 17170135, 17389595

73. Glycerol-3-Phosphate 1-O-Acyltransferase, EC 2.3.1.15
   Cis-15-Tetracosenoyl Coenzyme A + Glycerol 3-Phosphate -> CoA + 1-Acylglycerol-3P-15-Tetra  (cytosol)
   Genes: GPAM or GPAT3 or GPAT4 or GPAT2
   Evidence: PMID 12573444, 17170135, 17389595

74. Glycerol-3-Phosphate 1-O-Acyltransferase, EC 2.3.1.15
   Hexacosanoyl Coenzyme A + Glycerol 3-Phosphate -> CoA + 1-Acylglycerol-3P-Hexacosa  (cytosol)
   Genes: GPAM or GPAT3 or GPAT4 or GPAT2
   Evidence: PMID 12573444, 17170135, 17389595

75. Glycerol-3-Phosphate 1-O-Acyltransferase, EC 2.3.1.15
   Glycerol 3-Phosphate + 17Z-Hexacosenoyl Coenzyme A -> CoA + 1-Acylglycerol-3P-Hexecose  (cytosol)
   Genes: GPAM or GPAT3 or GPAT4 or GPAT2
   Evidence: PMID 12573444, 17170135, 17389595

76. Glycerol-3-Phosphate 1-O-Acyltransferase, EC 2.3.1.15
   Alpha-Linolenoyl Coenzyme A + Glycerol 3-Phosphate -> CoA + 1-(9Z,12Z,15Z-Octadecatrienoyl)-Glycero-3-Phosphate  (cytosol)
   Genes: GPAM or GPAT3 or GPAT4 or GPAT2
   Evidence: PMID 12573444, 17170135, 17389595

77. Glycerol-3-Phosphate 1-O-Acyltransferase, EC 2.3.1.15
   Stearidonoyl Coenzyme A + Glycerol 3-Phosphate -> CoA + 1-(6Z,9Z,12Z,15Z-Octadecatetraenoyl)-Glycero-3-Phosphate  (cytosol)
   Genes: GPAM or GPAT3 or GPAT4 or GPAT2
   Evidence: PMID 12573444, 17170135, 17389595

78. Glycerol-3-Phosphate 1-O-Acyltransferase, EC 2.3.1.15
   (8Z,11Z,14Z,17Z)-Eicosatetraenoyl Coenzyme A + Glycerol 3-Phosphate -> CoA + 1-Acylglycerol-3P-8,11,14,17-Eico  (cytosol)
   Genes: GPAM or GPAT3 or GPAT4 or GPAT2
   Evidence: PMID 12573444, 17170135, 17389595

79. Glycerol-3-Phosphate 1-O-Acyltransferase, EC 2.3.1.15
   Eicosa-5,8,11,14,17-All-Cis-Pentaenoyl Coenzyme A + Glycerol 3-Phosphate -> CoA + 1-(5Z,8Z,11Z,14Z,17Z-Eicosapentaenoyl)-Glycero-3-Phosphate  (cytosol)
   Genes: GPAM or GPAT3 or GPAT4 or GPAT2
   Evidence: PMID 12573444, 17170135, 17389595

80. Glycerol-3-Phosphate 1-O-Acyltransferase, EC 2.3.1.15
   Docosa-7,10,13,16,19-All-Cis-Pentaenoyl Coenzyme A + Glycerol 3-Phosphate -> CoA + 1-Acylglycerol-3P-7,10,13,16,19-Docosa  (cytosol)
   Genes: GPAM or GPAT3 or GPAT4 or GPAT2
   Evidence: PMID 12573444, 17170135, 17389595

81. Glycerol-3-Phosphate 1-O-Acyltransferase, EC 2.3.1.15
   (9Z,12Z,15Z,18Z,21Z)-Tetracosapentaenoyl Coenzyme A + Glycerol 3-Phosphate -> CoA + 1-Acylglycerol-3P-9,12,15,18,21-Tetra  (cytosol)
   Genes: GPAM or GPAT3 or GPAT4 or GPAT2
   Evidence: PMID 12573444, 17170135, 17389595

82. Glycerol-3-Phosphate 1-O-Acyltransferase, EC 2.3.1.15
   Tetracosa-6,9,12,15,18,21-All-Cis-Hexaenoyl Coenzyme A + Glycerol 3-Phosphate -> CoA + 1-Acylglycerol-3P-6,9,12,15,18,21-Tetra  (cytosol)
   Genes: GPAM or GPAT3 or GPAT4 or GPAT2
   Evidence: PMID 12573444, 17170135, 17389595

83. Glycerol-3-Phosphate 1-O-Acyltransferase, EC 2.3.1.15
   Cervonyl Coenzyme A + Glycerol 3-Phosphate -> CoA + 1-(4Z,7Z,10Z,13Z,16Z,19Z-Docosahexaenoyl)-Glycero-3-Phosphate  (cytosol)
   Genes: GPAM or GPAT3 or GPAT4 or GPAT2
   Evidence: PMID 12573444, 17170135, 17389595

84. Glycerol-3-Phosphate 1-O-Acyltransferase, EC 2.3.1.15
   Glycerol 3-Phosphate + 11Z,14Z,17Z-Eicosatrienoyl Coenzyme A -> CoA + 1-Acylglycerol-3P-11,14,17-Eico  (cytosol)
   Genes: GPAM or GPAT3 or GPAT4 or GPAT2
   Evidence: PMID 12573444, 17170135, 17389595

85. Glycerol-3-Phosphate 1-O-Acyltransferase, EC 2.3.1.15
   Glycerol 3-Phosphate + 13Z,16Z,19Z-Docosatrienoyl Coenzyme A -> CoA + 1-Acylglycerol-3P-13,16,19-Doco  (cytosol)
   Genes: GPAM or GPAT3 or GPAT4 or GPAT2
   Evidence: PMID 12573444, 17170135, 17389595

86. Glycerol-3-Phosphate 1-O-Acyltransferase, EC 2.3.1.15
   Glycerol 3-Phosphate + 10Z,13Z,16Z,19Z-Docosatetraenoyl Coenzyme A -> CoA + 1-Acylglycerol-3P-10,13,16,19-Doco  (cytosol)
   Genes: GPAM or GPAT3 or GPAT4 or GPAT2
   Evidence: PMID 12573444, 17170135, 17389595

87. Glycerol-3-Phosphate 1-O-Acyltransferase, EC 2.3.1.15
   Glycerol 3-Phosphate + 12Z,15Z,18Z,21Z-Tetracosatetraenoyl Coenzyme A -> CoA + 1-Acylglycerol-3P-12,15,18,21-Tetra  (cytosol)
   Genes: GPAM or GPAT3 or GPAT4 or GPAT2
   Evidence: PMID 12573444, 17170135, 17389595

88. Glycerol-3-Phosphate 1-O-Acyltransferase, EC 2.3.1.15
   Gamma-Linolenoyl Coenzyme A + Glycerol 3-Phosphate -> CoA + 1-(6Z,9Z,12Z-Octadecatrienoyl)-Glycero-3-Phosphate  (cytosol)
   Genes: GPAM or GPAT3 or GPAT4 or GPAT2
   Evidence: PMID 12573444, 17170135, 17389595

89. Glycerol-3-Phosphate 1-O-Acyltransferase, EC 2.3.1.15
   Dihomo-Gamma-Linolenyl Coenzyme A + Glycerol 3-Phosphate -> CoA + 1-(8Z,11Z,14Z-Eicosatrienoyl)-Glycero-3-Phosphate  (cytosol)
   Genes: GPAM or GPAT3 or GPAT4 or GPAT2
   Evidence: PMID 12573444, 17170135, 17389595

90. Glycerol-3-Phosphate 1-O-Acyltransferase, EC 2.3.1.15
   Adrenoyl Coenzyme A + Glycerol 3-Phosphate -> CoA + 1-(7Z,10Z,13Z,16Z-Docosatetraenoyl)-Glycero-3-Phosphate  (cytosol)
   Genes: GPAM or GPAT3 or GPAT4 or GPAT2
   Evidence: PMID 12573444, 17170135, 17389595

91. Glycerol-3-Phosphate 1-O-Acyltransferase, EC 2.3.1.15
   (9Z,12Z,15Z,18Z)-Tetracosatetraenoyl Coenzyme A + Glycerol 3-Phosphate -> CoA + 1-Acylglycerol-3P-9,12,15,18-Tetraco  (cytosol)
   Genes: GPAM or GPAT3 or GPAT4 or GPAT2
   Evidence: PMID 12573444, 17170135, 17389595

92. Glycerol-3-Phosphate 1-O-Acyltransferase, EC 2.3.1.15
   Tetracosa-6,9,12,15,18-All-Cis-Pentaenoyl Coenzyme A + Glycerol 3-Phosphate -> CoA + 1-Acylglycerol-3P-6,9,12,15,18-Tetraco  (cytosol)
   Genes: GPAM or GPAT3 or GPAT4 or GPAT2
   Evidence: PMID 12573444, 17170135, 17389595

93. Glycerol-3-Phosphate 1-O-Acyltransferase, EC 2.3.1.15
   (4Z,7Z,10Z,13Z,16Z)-Docosapentaenoyl Coenzyme A + Glycerol 3-Phosphate -> CoA + 1-Acylglycerol-3P-4,7,10,13,16-Docosa  (cytosol)
   Genes: GPAM or GPAT3 or GPAT4 or GPAT2
   Evidence: PMID 12573444, 17170135, 17389595

94. Sn-Glycerol-3-Phosphate: (Acceptor) 2-Oxidoreductase, EC 1.1.5.3
   Dihydroxyacetone Phosphate + FADH2 -> FAD + Glycerol 3-Phosphate  (cytosol)
   Genes: GPD2
   KEGG R00848

95. Glycerol-3-Phosphate 1-O-Acyltransferase, EC 2.3.1.15
   Glycerol 3-Phosphate + (11Z,14Z)-Icosadienoyl Coenzyme A -> CoA + 1-(11Z,14Z-Eicosadienoyl)-Glycero-3-Phosphate  (cytosol)
   Genes: GPAM or GPAT3 or GPAT4 or GPAT2
   Evidence: PMID 12573444, 17170135, 17389595

96. Glycerol-3-Phosphate 1-O-Acyltransferase, EC 2.3.1.15
   Glycerol 3-Phosphate + 13Z,16Z-Docosadienoyl Coenzyme A -> CoA + 1-(13Z,16Z-Docosadienoyl)-Glycero-3-Phosphate  (cytosol)
   Genes: GPAM or GPAT3 or GPAT4 or GPAT2
   Evidence: PMID 12573444, 17170135, 17389595

97. Glycerol-3-Phosphate 1-O-Acyltransferase, EC 2.3.1.15
   Glycerol 3-Phosphate + 10Z,13Z,16Z-Docosatrienoyl Coenzyme A -> 6 H+ + CoA + 1-Acylglycerol-3P-10,13,16-Docosa  (cytosol)
   Genes: GPAM or GPAT3 or GPAT4 or GPAT2
   Evidence: PMID 12573444, 17170135, 17389595

98. Choline-Phosphate Cytidylyltransferase, EC 2.7.7.15
   H+ + Cytidine-5'-Triphosphate + N-Trimethyl-2-Aminoethylphosphonate -> Diphosphate + Cytidine-5'-Monophosphate-N-Trimethyl-2-Aminoethylphosphonate  (cytosol)
   Genes: PCYT1B or PCYT1A

99. Ethanolamine-Phosphate Cytidylyltransferase, EC 2.7.7.14
   H+ + Cytidine-5'-Triphosphate + (2-Aminoethyl)Phosphonate -> Diphosphate + Cytidine-5'-Monophosphate-2-Aminoethylphosphonate  (cytosol)
   Genes: PCYT2

100. Phosphoethanolamine Cytidyltransferase, EC 2.7.7.14
   H+ + Cytidine-5'-Triphosphate + Ethanolamine Phosphate -> Diphosphate + Cytidine-5'-Diphosphate-Ethanolamine  (cytosol)
   Genes: PCYT2

101. Alkyl Acylglycerol Phosphoethanolamine Transferase
   H+ + 1-Alkyl 2-Acylglycerol + Cytidine-5'-Diphosphate-Ethanolamine -> H2O + Cytidine 5'-Monophosphate + 1-Alkyl 2-Acylglycerol 3-Phosphoethanolamine  (cytosol)
   Note: see Harper's Biochemistry 'Metabolism of Acylglycerols and Sphingolipids' chapter currently charge imbalanced (+2) - charging of individual molecules consistent w/ known info at pH 7.4 NJ

102. Alkyl Acyl Glycerophosphoethanolamine Desaturase
   Oxygen + H+ + NADPH + 1-Alkyl 2-Acylglycerol 3-Phosphoethanolamine -> 2 H2O + NADP+ + 1-Alkenyl 2-Acylglycerol 3-Phosphoethanolamine Plasmalogen  (cytosol)

103. Ethanolamine Phosphotransferase, EC 2.7.8.1
   Cytidine-5'-Diphosphate-Ethanolamine + Diglyceride -> H+ + Cytidine 5'-Monophosphate + Phosphatidylethanolamine  (cytosol)
   Genes: CEPT1

104. Formation of 1-Oleoylglycerophosphoethanolamine (Delta 9) by Phospholipase A2, EC 3.1.1.4
   H2O + Phosphatidylethanolamine -> H+ + R Total 2 Position + 1-Oleoylglycerophosphoethanolamine (Delta 9)  (cytosol)
   Genes: PLA2G6 or PLA2G2A or PLA2G6 or PLA2G3 or PLA2G4A or PLA2G12A or PLA2G5 or PLA2G2F or PLA2G4B or PLA2G4E
   Evidence: PMID 8171289
   Note: Hydrolysis of phosphatidylethanolamine by human pancreatic phospholipase A2.

105. Formation of 1-Palmitoylglycerophosphoethanolamine by Phospholipase A2, EC 3.1.1.4
   H2O + Phosphatidylethanolamine -> H+ + R Total 2 Position + 1-Palmitoylglycerophosphoethanolamine  (cytosol)
   Genes: PLA2G6 or PLA2G2A or PLA2G6 or PLA2G3 or PLA2G4A or PLA2G12A or PLA2G5 or PLA2G2F or PLA2G4B or PLA2G4E
   Evidence: PMID 19570538, 18220755
   Note: Lysophopshatidyl-choline (LPC) is derived from polar surface phosphatidylcholine (PC) of lipoproteins or from cell membrane-derived PC as a result of phospholipase A2 (PLA2) [8,9]. There is also a phospholipase A1 (PLA1), which is able to cleave the sn-1 ester bond [10]. Appreciable amounts of LPC are either formed in plasma by endothelial lipase [10] or by lecithin-cholesterol acyltransferase (LCAT) secreted from the liver to catalyse the transfer of fatty acids, preferentially linoleate which is in sn-2 position of phosphatidylcholine, to free cholesterol in plasma for the formation of chole

106. Formation of 2-Linoleoylglycerophosphoethanolamine by Phospholipase A2, EC 3.1.1.4
   H2O + Phosphatidylethanolamine -> H+ + R Total 2 Position + 2-Linoleoylglycerophosphoethanolamine  (cytosol)
   Genes: PLA2G6 or PLA2G2A or PLA2G6 or PLA2G3 or PLA2G4A or PLA2G12A or PLA2G5 or PLA2G2F or PLA2G4B or PLA2G4E
   Evidence: PMID 8171289
   Note: Hydrolysis of phosphatidylethanolamine by human pancreatic phospholipase A2.

107. Formation of 1-Arachidonoyl-Sn-Glycero-3-Phosphoethanolamine by Phospholipase A2, EC 3.1.1.4
   H2O + Phosphatidylethanolamine -> H+ + R Total 2 Position + 1-Arachidonoyl-Sn-Glycero-3-Phosphoethanolamine  (cytosol)
   Genes: PLA2G6 or PLA2G2A or PLA2G6 or PLA2G3 or PLA2G4A or PLA2G12A or PLA2G5 or PLA2G2F or PLA2G4B or PLA2G4E
   Evidence: PMID 8171289
   Note: Hydrolysis of phosphatidylethanolamine by human pancreatic phospholipase A2.

108. Formation of 1-Eicosatrienoylglycerophosphoethanolamine (Delta 11, 14, 17), Lpe (20:3) by Phospholipase A2, EC 3.1.1.4
   H2O + Phosphatidylethanolamine -> H+ + R Total 2 Position + 1-Eicosatrienoylglycerophosphoethanolamine (Delta 11, 14, 17), Lpe (20:3)  (cytosol)
   Genes: PLA2G6 or PLA2G2A or PLA2G6 or PLA2G3 or PLA2G4A or PLA2G12A or PLA2G5 or PLA2G2F or PLA2G4B or PLA2G4E
   Evidence: PMID 8171289
   Note: Hydrolysis of phosphatidylethanolamine by human pancreatic phospholipase A2.

109. Formation of 1-Docosahexenoylglyceroethanolamine (Delta 4, 7, 10, 13, 16, 19), Lpe (22:6) by Phospholipase A2, EC 3.1.1.4
   H2O + Phosphatidylethanolamine -> H+ + R Total 2 Position + 1-Docosahexenoylglyceroethanolamine (Delta 4, 7, 10, 13, 16, 19), Lpe (22:6)  (cytosol)
   Genes: PLA2G6 or PLA2G2A or PLA2G6 or PLA2G3 or PLA2G4A or PLA2G12A or PLA2G5 or PLA2G2F or PLA2G4B or PLA2G4E
   Evidence: PMID 8171289
   Note: Hydrolysis of phosphatidylethanolamine by human pancreatic phospholipase A2.

110. Formation of 1-Docosatetraenoyglycerophosphoethanolamine (22:4, Delta 7, 10, 13, 16) by Phospholipase A2, EC 3.1.1.4
   H2O + Phosphatidylethanolamine -> H+ + R Total 2 Position + 1-Docosatetraenoyglycerophosphoethanolamine (22:4, Delta 7, 10, 13, 16)  (cytosol)
   Genes: PLA2G6 or PLA2G2A or PLA2G6 or PLA2G3 or PLA2G4A or PLA2G12A or PLA2G5 or PLA2G2F or PLA2G4B or PLA2G4E
   Evidence: PMID 8171289
   Note: Hydrolysis of phosphatidylethanolamine by human pancreatic phospholipase A2.

111. Formation of 1-Dihomo-Linolenoylglycerophosphoethanolamine (20:3, Delta 8, 11, 14) by Phospholipase A2, EC 3.1.1.4
   H2O + Phosphatidylethanolamine -> H+ + R Total 2 Position + 1-Dihomo-Linolenoylglycerophosphoethanolamine (20:3, Delta 8, 11, 14)  (cytosol)
   Genes: PLA2G6 or PLA2G2A or PLA2G6 or PLA2G3 or PLA2G4A or PLA2G12A or PLA2G5 or PLA2G2F or PLA2G4B or PLA2G4E
   Evidence: PMID 8171289
   Note: Hydrolysis of phosphatidylethanolamine by human pancreatic phospholipase A2.

112. Formation of 1-Didecanoylglycerophosphoethanolamine (C12:0 Pe) by Phospholipase A2, EC 3.1.1.4
   H2O + Phosphatidylethanolamine -> H+ + R Total 2 Position + 1-Didecanoylglycerophosphoethanolamine (C12:0 Pe)  (cytosol)
   Genes: PLA2G6 or PLA2G2A or PLA2G6 or PLA2G3 or PLA2G4A or PLA2G12A or PLA2G5 or PLA2G2F or PLA2G4B or PLA2G4E
   Evidence: PMID 8171289
   Note: Hydrolysis of phosphatidylethanolamine by human pancreatic phospholipase A2.

Subsystem: Glycerophospholipid metabolism